(2S)-methylsuccinyl-CoA dehydrogenase
KEGG ortholog K14448
Symbol: mcd
EC: 1.3.8.12

Reactions catalysed:
(2S)-Methylsuccinyl-CoA + Electron-transferring flavoprotein <=> 2-Methylfumaryl-CoA + Reduced electron-transferring flavoprotein (R09293)

Pathways:
Glyoxylate and dicarboxylate metabolism (map00630)
Metabolic pathways (map01100)
Microbial metabolism in diverse environments (map01120)
Carbon metabolism (map01200)

Modules:
Ethylmalonyl pathway (M00373)

Functional classification:
Enzymes > 1. Oxidoreductases > 1.3  Acting on the CH-CH group of donors > 1.3.8  With a flavin as acceptor > 1.3.8.12  (2S)-methylsuccinyl-CoA dehydrogenase

Cross-references:
COG: COG1960

References:
Zarzycki J et al. Mesaconyl-coenzyme A hydratase, a new enzyme of two central carbon metabolic pathways in bacteria. J Bacteriol 190:1366-74 (2008) doi:10.1128/JB.01621-07
Erb TJ et al. (2S)-Methylsuccinyl-CoA dehydrogenase closes the ethylmalonyl-CoA pathway for acetyl-CoA assimilation. Mol Microbiol 73:992-1008 (2009) doi:10.1111/j.1365-2958.2009.06837.x
